Decrease, Coupling of oxidative phosphorylation leads to Decrease, Adenosine triphosphate pool
Key event relationship 2203, AOP-Wiki
Upstream event: Decrease, Coupling of oxidative phosphorylation
Downstream event: Decrease, Adenosine triphosphate pool

Taxa (evidence): zebrafish (high), human (high), rat (high), mouse (high)
Life stages: Embryo (high), Juvenile (high)
Sex: Unspecific (high)

Part of:
- Uncoupling of oxidative phosphorylation leading to  growth inhibition via decreased cell proliferation (AOP 263)
- Uncoupling of oxidative phosphorylation leading to growth inhibition via ATP depletion associated cell death (AOP 264)
- Uncoupling of oxidative phosphorylation leading to growth inhibition via decreased Na-K ATPase activity (AOP 266)
- Increase in reactive oxygen species leading to growth inhibition via lipid peroxidation and decreased cell proliferation (AOP 326)
- Increase in reactive oxygen species leading to growth inhibition via lipid peroxidation and cell death (AOP 331)
- Increase in reactive oxygen species leading to growth inhibition via protein oxidation and decreased cell proliferation (AOP 332)
- Increase in reactive oxygen species leading to growth inhibition via protein oxidation and cell death (AOP 333)
- Excessive reactive oxygen species leading to growth inhibition via protein oxidation and cell injury/death (AOP 596)
- Peroxisome proliferator-activated receptor alpha activation leading to early life stage mortality via reduced adenosine triphosphate (AOP 612)

Description:
This key event relationship describes the dissipation of protonmotive force across the inner mitochondrial membrane by uncouplers (uncoupling of oxidative phosphorylation), leading to reduced total adenosine triphosphate (ATP) pool in cells or organisms.

Weight of evidence:
The overall evidence supporting Relationship 2203 is considered high.

Biological plausibility:
The biological plausibility of Relationship 2203 is considered high.
Rationale: In eukaryotic cells, the major metabolic pathways responsible for ATP production are OXPHOS, citric acid (TCA) cycle, glycolysis and photosynthesis. Oxidative phosphorylation is much (theoretically 15-18 times) more efficient than the rest due to high energy derived from oxygen during aerobic respiration (Schmidt-Rohr 2020). As the ATP level is relatively balanced between production and consumption (Bonora 2012), ATP depletion is a plausible consequence of reduced ATP synthetic efficiency following uncoupling of OXPHOS.

Empirical evidence:
The empirical support of Relationship 2203 is considered high.
Rationale: The majority of relevant studies show good incidence, temporal and/or dose concordance in different organisms and cell types after exposure to known uncouplers, with relatively few exceptions.
Evidence:
- Temporal concordance: Exposure of zebrafish embryos to 0.5 µM of the classical uncoupler 2,4-DNP led to significantly uncoupling of OXPHOS after 21h, whereas significant reduction in ATP was only observed after 45h (Bestman 2015).
- Dose concordance: The uncoupler triclosan induced significant uncoupling of OXPHOS in zebrafish embryos at 15 µM, whereas higher (30 µM) concentration was required to caused significant ATP depletion (Shim 2016).
- Dose concordance: Exposure to 1 µM of of the uncoupler CCCP led to 40% uncoupling of OXPHOS in rat RBL-2H3 cells, whereas the same magnitude of effect for ATP reduction required 1.6 µM of CCCP (Weatherly 2016).
- Dose concordance: Exposure to 10 µM of the uncoupler triclosan caused significant uncoupling of OXPHOS in rat RBL-2H3 cells, whereas significant reduction in ATP was observed at a higher concentration (30 µM) (Weatherly 2018).
- Dose concordance: Significant effect on uncoupling of OXPHOS required 2 µM FCCP, whereas a significant reduction in ATP required 20 µM FCCP in human RD cells (Kuruvilla 2003).
- Incidence concordance: In human colon cancer cells (SW480), exposure to 150 µM of the uncoupler flavanoid morin caused 60% reduction in MMP, whereas only around 35% decrease in ATP (Sithara 2017).
- Incidence concordance: Exposure of rat RBL-2H3 cells to 10 µM of the uncoupler triclosan led to 50% uncoupling of OXPHOS, whereas only 40% reduction in ATP (Weatherly 2016).
- Incidence concordance: Exposure to 5 µM of the uncoupler CCCP caused 71% uncoupling of OXPHOS, whereas only 64% reduction of ATP in human HL-60 cells (Sweet 1999).
- Incidence concordance: Exposure of human HeLa cells to 50 µM of the uncoupler CCCP for 1h led to 77% uncoupling of OXPHOS and 25% reduction in ATP (Koczor 2009).
- Incidence concordance: Exposure of the nematode Caenorhabditis elegans to 50 µM Arsenite for 1h led to approximately 45% uncoupling of OXPHOS and 20% reduction in ATP (Luz 2016).

Uncertainties and inconsistencies:
- A significant decrease followed by a significant increase in total ATP was observed in human RD cells during a 48h exposure to the uncoupler FCCP (Kuruvilla 2003), possibly due to the enhancement of other ATP synthetic pathways (e.g., glycolysis) as a compensatory action to impaired OXPHOS (Jose 2011

Quantitative understanding:
The quantitative understanding of Relationship 2203 is high.
Rationale: Multiple mathematical models have been developed for describing the quantitative relationships between uncoupling of OXPHOS and ATP synthesis in vertebrates (Beard 2005; Schmitz 2011; Heiske 2017; Kubo 2020). These models, however, are highly complex metabolic or systems biological models and warrant further simplification to be used for this AOP.

Response-response relationship:
A regression based quantitative response-response relationship between uncoupling of OXPHOS and ATP depletion was proposed for the crustacean Daphnia magna under UVB stress (Song 2020).

Feedback loops:
- It is known that mild uncoupling of oxidative phosphorylation can enhance the activity of the mitochondrial electron transport chain to produce more ATP, and/or activate other ATP synthetic pathways (e.g., glycolysis) as a compensatory action to impaired OXPHOS (Jose 2011).

Taxonomic applicability:
Taxonomic applicability
Relationship 2203 is considered applicable to eukaryotes, as mitochondrial oxidative phosphorylation and ATP synthesis are highly conserved in these organisms. Uncoupling of oxidative phosphorylation leading to ATP depletion is a well-documented relationship in many taxa, such as human, rodents and fish.
Sex applicability
Relationship 2203 is considered applicable to all genders, as mitochondrial oxidative phosphorylation and ATP synthesis are fundamental biological processes and are not sex-pecific.
Life-stage applicability
Relationship 2203 is considered applicable to all life-stages, as mitochondrial oxidative phosphorylation and ATP synthesis are essential energy production processes for maintaining basic biological activities.

References:
Beard DA. 2005. A biophysical model of the mitochondrial respiratory system and oxidative phosphorylation. PLOS Computational Biology 1:e36. DOI: 10.1371/journal.pcbi.0010036.
Bestman JE, Stackley KD, Rahn JJ, Williamson TJ, Chan SS. 2015. The cellular and molecular progression of mitochondrial dysfunction induced by 2,4-dinitrophenol in developing zebrafish embryos. Differentiation 89:51-69. DOI: 10.1016/j.diff.2015.01.001.
Bonora M, Patergnani S, Rimessi A, De Marchi E, Suski JM, Bononi A, Giorgi C, Marchi S, Missiroli S, Poletti F, Wieckowski MR, Pinton P. 2012. ATP synthesis and storage. Purinergic Signalling 8:343-357. DOI: 10.1007/s11302-012-9305-8.
Heiske M, Letellier T, Klipp E. 2017. Comprehensive mathematical model of oxidative phosphorylation valid for physiological and pathological conditions. The FEBS Journal 284:2802-2828. DOI: https://doi.org/10.1111/febs.14151.
Jose C, Bellance N, Rossignol R. 2011. Choosing between glycolysis and oxidative phosphorylation: A tumor's dilemma? Biochimica et Biophysica Acta (BBA) - Bioenergetics 1807:552-561. DOI: https://doi.org/10.1016/j.bbabio.2010.10.012.
Koczor CA, Shokolenko IN, Boyd AK, Balk SP, Wilson GL, Ledoux SP. 2009. Mitochondrial DNA damage initiates a cell cycle arrest by a Chk2-associated mechanism in mammalian cells. J Biol Chem 284:36191-36201. DOI: 10.1074/jbc.M109.036020.
Kubo S, Niina T, Takada S. 2020. Molecular dynamics simulation of proton-transfer coupled rotations in ATP synthase FO motor. Scientific Reports 10:8225. DOI: 10.1038/s41598-020-65004-1.
Kuruvilla S, Qualls CW, Jr., Tyler RD, Witherspoon SM, Benavides GR, Yoon LW, Dold K, Brown RH, Sangiah S, Morgan KT. 2003. Effects of minimally toxic levels of carbonyl cyanide P-(trifluoromethoxy) phenylhydrazone (FCCP), elucidated through differential gene expression with biochemical and morphological correlations. Toxicol Sci 73:348-361. DOI: 10.1093/toxsci/kfg084.
Luz AT, Godebo TR, Bhatt DP, Ilkayeva OR, Maurer LL, Hirschey MD, Meyer JN. 2016. Arsenite Uncouples Mitochondrial Respiration and Induces a Warburg-Like Effect in Caenorhabditis elegans. Toxicol Sci 154:195-195. DOI: 10.1093/toxsci/kfw185.
Schmidt-Rohr K. 2020. Oxygen is the high-energy molecule powering complex multicellular life: fundamental corrections to traditional bioenergetics. ACS Omega 5:2221-2233. DOI: 10.1021/acsomega.9b03352.
Schmitz JPJ, Vanlier J, van Riel NAW, Jeneson JAL. 2011. Computational modeling of mitochondrial energy transduction. 39:363-377. DOI: 10.1615/CritRevBiomedEng.v39.i5.20.
Shim J, Weatherly LM, Luc RH, Dorman MT, Neilson A, Ng R, Kim CH, Millard PJ, Gosse JA. 2016. Triclosan is a mitochondrial uncoupler in live zebrafish. J Appl Toxicol 36:1662-1667. DOI: 10.1002/jat.3311.
Sithara T, Arun KB, Syama HP, Reshmitha TR, Nisha P. 2017. Morin inhibits proliferation of SW480 colorectal cancer cells by inducing apoptosis mediated by reactive oxygen species formation and uncoupling of Warburg effect. Frontiers in Pharmacology 8. DOI: 10.3389/fphar.2017.00640.
Song Y, Xie L, Lee Y, Tollefsen KE. 2020. De novo development of a quantitative adverse outcome pathway (qAOP) network for ultraviolet B (UVB) radiation using targeted laboratory tests and automated data mining. Environmental Science & Technology 54:13147-13156. DOI: 10.1021/acs.est.0c03794.
Sweet S, Singh G. 1999. Changes in mitochondrial mass, membrane potential, and cellular adenosine triphosphate content during the cell cycle of human leukemic (HL-60) cells. Journal of Cellular Physiology 180:91-96. DOI: https://doi.org/10.1002/(SICI)1097-4652(199907)180:1<91::AID-JCP10>3.0.CO;2-6.
Weatherly LM, Nelson AJ, Shim J, Riitano AM, Gerson ED, Hart AJ, de Juan-Sanz J, Ryan TA, Sher R, Hess ST, Gosse JA. 2018. Antimicrobial agent triclosan disrupts mitochondrial structure, revealed by super-resolution microscopy, and inhibits mast cell signaling via calcium modulation. Toxicol Appl Pharmacol 349:39-54. DOI: 10.1016/j.taap.2018.04.005.
Weatherly LM, Shim J, Hashmi HN, Kennedy RH, Hess ST, Gosse JA. 2016. Antimicrobial agent triclosan is a proton ionophore uncoupler of mitochondria in living rat and human mast cells and in primary human keratinocytes. Journal of Applied Toxicology 36:777-789. DOI: https://doi.org/10.1002/jat.3209.